Type: complex
Organism: Homo sapiens

Curated causal relations that act on it:
RAC1 (Ras-related C3 botulinum toxin substrate 1) up-regulates the activity of [this complex].
  Evidence (PMID 27871158; Homo sapiens): Cdc42 can induce Arp2/3-mediated filopodia formation through the activation of WASp (Wiskott-Aldrich syndrome proteins) and neuronal N-WASp (Rohatgi et al., 1999). Similarly, Rac1-enhanced lamellipodia formation is related to Arp2/3 activation by the WAVE (WASP-family verprolin-homologous) complex

ABI1 (Abl interactor 1) is a component of [this complex].
  Evidence (PMID 15070726; Homo sapiens, HeLa cell): Here we purify Wave-2 from HeLa cells. Five proteins, Sra, Nap, Wave-2, Abi, and Hspc, are copurified, indicating that they form a tight complex.

BRK1 (Protein BRICK1) is a component of [this complex].
  Evidence (PMID 15070726; Homo sapiens, HeLa cell): Here we purify Wave-2 from HeLa cells. Five proteins, Sra, Nap, Wave-2, Abi, and Hspc, are copurified, indicating that they form a tight complex.

CYFIP1 (Cytoplasmic FMR1-interacting protein 1) is a component of [this complex].
  Evidence (PMID 15070726; Homo sapiens, HeLa cell): Here we purify Wave-2 from HeLa cells. Five proteins, Sra, Nap, Wave-2, Abi, and Hspc, are copurified, indicating that they form a tight complex.

NCKAP1 (Nck-associated protein 1) is a component of [this complex].
  Evidence (PMID 15070726; Homo sapiens, HeLa cell): Here we purify Wave-2 from HeLa cells. Five proteins, Sra, Nap, Wave-2, Abi, and Hspc, are copurified, indicating that they form a tight complex.

WASF2 (Actin-binding protein WASF2) is a component of [this complex].
  Evidence (PMID 15070726; Homo sapiens, HeLa cell): Here we purify Wave-2 from HeLa cells. Five proteins, Sra, Nap, Wave-2, Abi, and Hspc, are copurified, indicating that they form a tight complex.

Regulated entity: WAVE complex
Identifier: SIGNOR-C271
Members: CYFIP1, ABI1, BRK1, NCKAP1, WASF2